nuclear receptor subfamily 1 group D member 2
KEGG ortholog K08531
Symbol: NR1D2

[Pathways]
Circadian rhythm (map04710)

[Functional classification]
KEGG Orthology (KO) > Brite Hierarchies > Protein families: genetic information processing > Transcription factors
KEGG Orthology (KO) > Brite Hierarchies > Protein families: signaling and cellular processes > Nuclear receptors
Transcription factors > Eukaryotic type > Zinc finger > Cys4 thyroid hormone receptor-like
Nuclear receptors > 1. Thyroid hormone like > 1D. Rev-Erb

[Genes in model organisms]
Homo sapiens (human): NR1D2
Mus musculus (house mouse): Nr1d2
Rattus norvegicus (rat): Nr1d2
Danio rerio (zebrafish): nr1d2b, nr1d2a

[References]
Wang J et al. A zinc finger HIT domain-containing protein, ZNHIT-1, interacts with orphan nuclear hormone receptor Rev-erbbeta and removes Rev-erbbeta-induced inhibition of apoCIII transcription. FEBS J 274:5370-81 (2007) doi:10.1111/j.1742-4658.2007.06062.x
